Impaired, Oocyte maturation and ovulation
Key event 1989, AOP-Wiki

Level of organisation: Tissue
Upstream events: Decreased, Maturation Inducing Steroid Surge by Granulosa cells
Downstream events: Increased, Oocyte Atresia

Part of:
- Estrogen Receptor Alpha Agonism leads to Impaired Reproduction (AOP 445, as key event)